2-Acylglycero-Phosphocholines (cpd21856) in ModelSEED biochemistry

formula C9H19NO7PR, charge 0; SMILES *C(=O)O[C@H](CO)COP(=O)([O-])OCC[N+](C)(C)C

Synonyms: a 1-lyso-2-acyl-sn-glycero-3-phosphocholine; a 1-lysolecithin; a 1-lysophosphatidylcholine; a 2-acyl 1-lyso-sn-glycero-3-phosphatidylcholine; a 2-acyl-sn-glycero-3-phosphocholine; a 2-acylglycero-3-phosphocholine; a 2-acylglycerophosphocholine; a L-1-lysolecithin

MetaCyc 2-Acylglycero-Phosphocholines

Formed in:
- Lecithin + CRPB-all-trans-Retinol <=> 2-Acylglycero-Phosphocholines + All-trans-Retinyl-Esters + Cellular-Retinol-Binding-Proteins (rxn17456, EC 2.3.1.135)
- H2O + Lecithin <=> 2-Acylglycero-Phosphocholines + Fatty-Acids (rxn20584, EC 3.1.1.32)
- H2O + Lecithin <=> 2-Acylglycero-Phosphocholines + Fatty-Acid-Anions (rxn21083)
- Lecithin + CRPB-11-Cis-Retinol <=> 11-Cis-Retinyl-Esters + 2-Acylglycero-Phosphocholines + Cellular-Retinol-Binding-Proteins (rxn23004, EC 2.3.1.135)
- H2O + Lecithin <=> 2-Acylglycero-Phosphocholines + Carboxylates (rxn38261, EC 3.1.1.32)
- Lipid IIA + CPD-17523 <=> 2-Acylglycero-Phosphocholines + lipid IIB (rxn42289, EC 2.3.1.251)
- Diphosphoryl hexaacyl lipid A + CPD-17523 <=> hepta-acylated KDO(2)-lipid (A) + 2-Acylglycero-Phosphocholines (rxn45024)
- Lipid IV(A) + CPD-17523 <=> 2-Acylglycero-Phosphocholines + lipid IVB (rxn45459)
- L-1-PHOSPHATIDYL-ETHANOLAMINE + CPD-17523 <=> H+ + 2-Acylglycero-Phosphocholines + N-hexadecanoyl-1,2-diacyl-sn-glycero-3-phosphoethanolamine (rxn57392)
- kdo2-lipid a + CPD-17523 <=> 2-Acylglycero-Phosphocholines + hepta-acylated Kdo2 lipid A (E. coli) (rxn58948)
- Alkyl-enyl-acyl-gly-P-EtOH-amines + a 1-arachidonoyl-2-acyl-sn-glycero-3-phosphocholine <=> H+ + 2-Acylglycero-Phosphocholines + an N-(arachidonoyl)ethanolamine plasmalogen (rxn59699)
- L-1-PHOSPHATIDYL-ETHANOLAMINE + a 1-arachidonoyl-2-acyl-sn-glycero-3-phosphocholine <=> H+ + 2-Acylglycero-Phosphocholines + an N-arachidonoyl-phosphatidylethanolamine (rxn60018)
- Lecithin + L-1-PHOSPHATIDYL-ETHANOLAMINE <=> H+ + 2-Acylglycero-Phosphocholines + N-Acylphosphatidylethanolamines (rxn60634)
Consumed in:
- 2-Acylglycero-Phosphocholines + ACYL-COA <=> CoA + Lecithin (rxn17477, EC 2.3.1.62)
- 2-Acylglycero-Phosphocholines <=> 2-Lysophosphatidylcholines (rxn20062, EC 5.4.1.1)
- H2O + 2-Acylglycero-Phosphocholines <=> Glycerophosphocholine + Carboxylates (rxn20063, EC 3.1.1.5)
- H2O + 2-Acylglycero-Phosphocholines <=> Lecithin + Fatty-Acids (rxn22906, EC 3.1.1.-)